RHEA:37635: a 1-O-(1Z-alkenyl)-sn-glycero-3-phosphoethanolamine + (5Z,8Z,11Z,14Z)-eicosatetraenoyl-CoA = 1-O-(1Z)-alkenyl-2-(5Z,8Z,11Z,14Z)-eicosatetraenoyl-sn-glycero-3-phosphoethanolamine + CoA

Left side:
- a 1-O-(1Z-alkenyl)-sn-glycero-3-phosphoethanolamine [1-(Z)-alk-1-enyl-sn-glycero-3-phosphoethanolamine zwitterion]: CHEBI:77288; formula C7H15NO6PR, charge 0; SMILES */C=C\OC[C@@H](O)COP(=O)([O-])OCC[NH3+]
- (5Z,8Z,11Z,14Z)-eicosatetraenoyl-CoA [arachidonoyl-CoA(4−)]: CHEBI:57368; formula C41H62N7O17P3S, charge -4; SMILES CCCCC/C=C\C/C=C\C/C=C\C/C=C\CCCC(=O)SCCNC(=O)CCNC(=O)[C@H](O)C(C)(C)COP(=O)([O-])OP(=O)([O-])OC[C@H]1O[C@@H](n2cnc3c(N)ncnc32)[C@H](O)[C@@H]1OP(=O)([O-])[O-]
Right side:
- 1-O-(1Z)-alkenyl-2-(5Z,8Z,11Z,14Z)-eicosatetraenoyl-sn-glycero-3-phosphoethanolamine [1-(Z)-alk-1-enyl-2-arachidonoyl-sn-glycero-3-phosphoethanolamine zwitterion]: CHEBI:77295; formula C27H45NO7PR, charge 0; SMILES */C=C\OC[C@H](COP(=O)([O-])OCC[NH3+])OC(=O)CCC/C=C\C/C=C\C/C=C\C/C=C\CCCCC
- CoA [coenzyme A(4−)]: CHEBI:57287; formula C21H32N7O16P3S, charge -4; SMILES CC(C)(COP(=O)([O-])OP(=O)([O-])OC[C@H]1O[C@@H](n2cnc3c(N)ncnc32)[C@H](O)[C@@H]1OP(=O)([O-])[O-])[C@@H](O)C(=O)NCCC(=O)NCCS
Reaction SMILES (left to right): */C=C\OC[C@@H](O)COP(=O)([O-])OCC[NH3+].CCCCC/C=C\C/C=C\C/C=C\C/C=C\CCCC(=O)SCCNC(=O)CCNC(=O)[C@H](O)C(C)(C)COP(=O)([O-])OP(=O)([O-])OC[C@H]1O[C@@H](N2C=NC3=C2N=CN=C3N)[C@H](O)[C@@H]1OP(=O)([O-])[O-]>>*/C=C\OC[C@H](COP(=O)([O-])OCC[NH3+])OC(=O)CCC/C=C\C/C=C\C/C=C\C/C=C\CCCCC.CC(C)(COP(=O)([O-])OP(=O)([O-])OC[C@H]1O[C@@H](N2C=NC3=C2N=CN=C3N)[C@H](O)[C@@H]1OP(=O)([O-])[O-])[C@@H](O)C(=O)NCCC(=O)NCCS
Status: approved, chemically balanced.
Gene Ontology function: GO:0047166 1-alkenylglycerophosphoethanolamine O-acyltransferase activity
Specific form of: a 1-O-(1Z-alkenyl)-sn-glycero-3-phosphoethanolamine + an acyl-CoA = a 1-O-(1Z-alkenyl)-2-acyl-sn-glycero-3-phosphoethanolamine + CoA (RHEA:16245)

Enzymes curated in Swiss-Prot (6 proteins, 4 organisms):
- Homo sapiens (Human): LPCAT4, Lysophospholipid acyltransferase LPCAT4 (Q643R3; physiological direction left-to-right; experimental; PMID:18458083); LPCAT3, Lysophospholipid acyltransferase 5 (Q6P1A2; physiological direction left-to-right; by similarity)
- Mus musculus (Mouse): Lpcat4, Lysophospholipid acyltransferase LPCAT4 (Q6NVG1; physiological direction left-to-right; by similarity); Lpcat3, Lysophospholipid acyltransferase 5 (Q91V01; physiological direction left-to-right; experimental; PMID:18287005)
- Bos taurus (Bovine): LPCAT3, Lysophospholipid acyltransferase 5 (Q3SZL3; physiological direction left-to-right; by similarity)
- Rattus norvegicus (Rat): Lpcat3, Lysophospholipid acyltransferase 5 (Q5FVN0; physiological direction left-to-right; by similarity)

Literature: PMID:18287005, PMID:18458083
